EC 2.4.1.40: glycoprotein-fucosylgalactoside alpha-N-acetylgalactosaminyltransferase (BRENDA) (part 2 of 2)
Reaction: UDP-N-acetyl-alpha-D-galactosamine + glycoprotein-alpha-L-fucosyl-(1->2)-D-galactose = UDP + glycoprotein-N-acetyl-alpha-D-galactosaminyl-(1->3)-[alpha-L-fucosyl-(1->2)]-D-galactose

Variants:
- amino acids at codons 266 and 268 of human isoforms GTA, EC 2.4.1.40, and GTB, EC 2.4.1.37, are crucial to their distinct sugar specificities. In vitro mutagenized GTAs/GTBs having any of 20 possible amino acids at those codons show that those codons determine the transferase activity and sugar specificity; Homo sapiens [Cid  2019]
- chimeric GTA and GTB enzymes are generated (AABB, ABBA and ABBB); Homo sapiens [Johal 2012]
- construction of GTA/GTB chimeric enzymes GTB/G176R and GTB/G176R/G235S; Homo sapiens [Alfaro 2008]
- expression of constructs, having either of AlaGlyGly, GlyGlyAla, HisAlaAla, LeuGlyGly, or MetGlyAla tripeptide sequence at codons corresponding to 266-268 of human GTA/GTB. The original human GTA construct with LeuGlyGly and the substitution construct with AlaGlyGly exhibit strong GTA. Human GTA constructs with GlyGlyAla, HisAlaAla, LeuGlyGly, or MetGlyAla exhibit GTA, GTA/GTB, GTB, GTA, or GTB activity, respectively; Homo sapiens [Cid  2019]
- generation of a chimeric histo-blood group B transferase by replacing the N-acetyl-D-galactosamine recognition domain of human A transferase with the galactose-recognition domain of evolutionarily related murine alpha1,3-galactosyltransferase, the chimeric mutant shows a functional conversion from A to B transferase activity, overview. The AT-MluI-GT construct, which expresses the chimera between the long N-terminal sequence up to the MluI site of human A transferase, and the short C-terminal sequence up to the MluI site of murine a1-3Gal transferase, produces the antigens that react with both the anti-A and the Griffonia simplicifolia Lectin I, GSL-IA4, lectin; Homo sapiens [Yamamoto 2009]
- preparation of human GTA derivative constructs containing any of the 20 amino acids at codon 69 with and without a GlyGlyAla substitution of the LeuGlyGly tripeptide at codons 266-268. In presence of the Forssman glycolipid synthase substrate, all substitution constructs at codon 69 exhibit Forssman glycolipid synthase activity. The combination with tripeptide GlyGlyAla substitution significantly increases the activity. With increased globoside availability, the native human GTA with a methionine residue at codon 69 also synthesizes Forssman antigen; Homo sapiens [Yamamoto 2019]
- the enzymes GTA, EC 2.4.1.40, and GTB have nearly identical sequences, while the corresponding mutants of GTA/GTB have up to a 13fold difference in their residual activities relative to wild type.The mutated Cys, Asp and Gln functional groups are no more than 0.8 A further from the anomeric carbon of donor substrate compared to wild type; Homo sapiens [Blackler 2017]
- D302A (almost complete loss of activity); Homo sapiens [Gagnon 2018]
- D302A/D316A (very low residual activity); Homo sapiens [Gagnon 2018]
- D302C (kcat value is 9.5% that of wild-type GTB); Homo sapiens [Gagnon 2018]
- D302E (kcat value is 47% that of wild-type GTB); Homo sapiens [Gagnon 2018]
- D302E/D316E (almost complete loss of activity); Homo sapiens [Gagnon 2018]
- D302L (almost complete loss of activity); Homo sapiens [Gagnon 2018]
- D302N (almost complete loss of activity); Homo sapiens [Gagnon 2018]
- E303A (residue E303 plays a critical role in maintaining the stability of a strained double-turn in the active site through several hydrogen bonds); Homo sapiens [Blackler 2017]
- E303C (residue E303 plays a critical role in maintaining the stability of a strained double-turn in the active site through several hydrogen bonds. Mutant retains significant activity despite disrupted active site architecture); Homo sapiens [Blackler 2017]
- E303D (residue E303 plays a critical role in maintaining the stability of a strained double-turn in the active site through several hydrogen bonds. Mutant retains significant activity despite disrupted active site architecture); Homo sapiens [Blackler 2017]
- E303Q (residue E303 plays a critical role in maintaining the stability of a strained double-turn in the active site through several hydrogen bonds); Homo sapiens [Blackler 2017]
- G176R/P234S/S235G/M266L/A268G (expressed in Escherichia coli BL21, although 4 of the mutations correspond to a change from A- to B-blood group, the P234S-mutation shows a remarkable increase in A-donor specificity); Homo sapiens [Marcus 2003]
- R188K (almost complete loss of activity); Homo sapiens [Gagnon 2018]

Subunits:
- structure analysis of GTA/GTB chimeric enzymes GTB/G176R and GTB/G176R/G235S bound to a panel of donor and acceptor analogue substrates, open, semi-closed, and closed conformations, overview; Homo sapiens [Alfaro 2008]
- x * 35000, SDS-PAGE with and without 2-mercaptoethanol; Homo sapiens [Takeya 1990]
- x * 40000, SDS-PAGE; Homo sapiens [Navaratnam 1990, Clausen 1990]
- dimer (2 * 46000, sedimentation equilibrium of reduced and carboxymethylated enzyme); Sus scrofa [Schwyzer 1977]
- dimer (2 * 52000, SDS-PAGE of carboxymaleyl enzyme); Homo sapiens [Nagai 1987]

Molecular weight:
- 100000 Da (zonal centrifugation, gel filtration); Sus scrofa [Schwyzer 1977]
- 35000 Da (x * 35000, SDS-PAGE with and without 2-mercaptoethanol); Homo sapiens [Takeya 1990]
- 40000 Da (x * 40000, SDS-PAGE); Homo sapiens [Navaratnam 1990, Clausen 1990]
- 46000 Da (2 * 46000, sedimentation equilibrium of reduced and carboxymethylated enzyme); Sus scrofa [Schwyzer 1977]
- 52000 Da (2 * 52000, SDS-PAGE of carboxymaleyl enzyme); Homo sapiens [Nagai 1987]
- 90000-100000 Da (gel filtration); Homo sapiens [Nagai 1987]

pH optimum:
- 6 (assay at); Sus scrofa [Schwyzer 1977]
- 6.4 (blood group A1); Homo sapiens [Nakajima 1993]
- 6.5-7; Homo sapiens [Nagai 1987]
- 6.6; Pan troglodytes, Homo sapiens [Nakajima 1993, Takeya 1990]
- 7 (pancreatic cancer cell line, antrum and distal colon); Mesocricetus auratus [Hirota 2000]
- 7-7.4; Homo sapiens [Navaratnam 1990]
- 7.4; Macaca fascicularis [Nakajima 1993]
- 7.6 (blood group A2); Homo sapiens [Nakajima 1993]

Temperature optimum:
- 37 °C (assay at); Homo sapiens, Sus scrofa [Takeya 1990, Schwyzer 1977]

Thermal stability:
- 37 °C (30 min, 5% loss of activity); Homo sapiens [Takeya 1990]

Stability:
- enzyme is not stable in crude plasma; Homo sapiens [Nagai 1987]
- irreversible inactivation in absence of Triton X-100; Sus scrofa [Schwyzer 1977]
- loss of activity after freezing in buffer of pH 7.5; Sus scrofa [Schwyzer 1977]

Storage:
- -20°C, rapid loss of activity; Homo sapiens [Takeya 1990]
- -60°C, 2 mM MnCl2, 1 mM EDTA, 0.02 mM UDP, stable for up to 30 days; Homo sapiens [Nagai 1987]
- -70°C, 0.025 M MES buffer, pH 6.0, 1 mM EDTA, 0.03% Triton X-100, after removal of most of the buffer by dialysis, stable for 1 year; Sus scrofa [Schwyzer 1977]
- -80°C, 20% loss of activity after 1 year; Homo sapiens [Takeya 1990]
- 4°C, 0.05 M Tris-HCl, pH 7.4, 2 mM MnCl2, 1 mM EDTA, 0.01% w/v Triton X-100, 0.2 M NaCl, 1 mM dithiothreitol, 0.03% w/v NaN3, 10% loss of activity per month; Homo sapiens [Takeya 1990]
- 4°C, 25% loss of activity after storage of plasma for 2 weeks; Homo sapiens [Nagai 1987]
- 4°C, pH 7.5, half-life is about 3 months; Sus scrofa [Schwyzer 1977]
- 4°C, rapid loss of activity of purified enzyme; Homo sapiens [Nagai 1987]

Crystal structure:
- a large single crystal is subjected to H/D exchange prior to data collection and time-of-flight neutron diffraction data is collected to 2.5 A resolution at the Protein Crystallography Station to 85% overall completeness, with complementary X-ray diffraction data collected from a crystal from the same drop and extending to 1.85 A resolution; Homo sapiens [Schuman 2011]
- assignment of all methyl resonance signals in Ala, Ile, Leu, Met and Val labeled samples of GTA and GTB by lanthanide-induced pseudocontact shifts and methyl-methyl NOESY. The fully closed state is not adopted in the presence of lanthanide ions; Homo sapiens [Fluegge 2018]
- crystals of purified native enzyme are soaked with various combinations of UDP-GalNAc, UDP-Gal, UDP, and acceptor analogues alpha-L-fucosyl-1-2-beta-D-(3-deoxy)-galactosyl-O-R or alpha-L-fucosyl-1-2-beta-D-(3-amino)-galactosyl-O-R, ligands are solved in 7.5% PEG 4000, 15% glycerol, 75 mM N-[2-acetamido]-2-iminodiacetic acid, pH 7.5, 10 mM MnCl2, and 10 mM inhibitor, 3-4 days, X-ray diffraction structure determination and analysis at 2.1 A resolution; Homo sapiens [Nguyen 2003]
- enzyme adopts an open conformation in the absence of substrates. Binding of UDP induces a semiclosed conformation. In the presence of both donor and acceptor substrates, the enzymes shift towards a closed conformation with ordering of an internal loop and the C-terminal residues, which then completely cover the donor-binding pocket. The enzyme shows substantial plasticity and conformational flexibility. Residues Ile123 at the bottom of the UDP binding pocket, and Ile192 as part of the internal loop are significantly disturbed upon stepwise addition of UDP and H-disaccharide-O-CH3; Homo sapiens [Grimm 2017]
- enzyme soaked with acceptor analogs: galactose, lactose, N-acetyllactosamine, beta-D-Galp-O(CH2)8CO2CH3, alpha-L-Fucp-(1,2)-beta-D-Galp-O(CH2)7CH3, beta-D-Galp-(1,4)-beta-D-Glcp-OCH3, alpha-L-Fucp-(1,2)-beta-D-Galp-(1,3)-beta-D-GlcNAcp-O(CH2)7CH3, alpha-L-Fucp-(1,2)-beta-D-Galp-(1,4)-beta-D-GlcNAcp-O-(CH2)8CO2CH3; Homo sapiens [Letts 2006]
- G176R/P234S/S235G/M266L/A268G-mutant with and without H-antigen, at 1.55 and 1.65 A resolution respectively; Homo sapiens [Marcus 2003]
- of catalytic domain residues 63-354, with and without L-fucosyl-alpha-1,2-beta-galactosyl-O(CH2)7CH3-acceptor and UDP, at 1.35 and 1.8 A resolution respectively; Homo sapiens [Marcus 2003]
- purified recombinant GTA/GTB mutant chimeric enzymes, complexing with synthetic antigen disaccharides or UDP, hanging drop vapour diffusion method, different solutions for the different chimeric mutants, X-ray diffraction structure determinationand analysis at 1.41-1.75 A resolution, overview, structure modelling; Homo sapiens [Alfaro 2008]
- structures of GTA, GTB and several chimeras determined by single-crystal X-ray diffraction demonstrate a range of susceptibility to the choice of cryoprotectant, in which the mobile polypeptide loops can be induced by glycerol to form the ordered closed conformation associated with substrate recognition and by MPD (hexylene glycol, 2-methyl-2,4-pentanediol) to hinder binding of substrate in the active site owing to chelation of the Mn2+ cofactor and thereby adopt the disordered open state; Homo sapiens [Johal 2012]
- structures of isoforms GTA and GTB in complex with their respective trisaccharide products. A conflict exists between the transferred sugar monosaccharide and the beta-phosphate of the UDP donor. The mechanism of product release shows monosaccharide transfer to the H-antigen acceptor induces active site disorder and ejection of the UDP leaving group prior to trisaccharide egress; Homo sapiens [Gagnon 2017]
- structures of wild-type and mutant D302C. Conserved active site residues Arg188 and Asp302 are critical for catalysis, and disruption of their hydrogen bond network through mutation can dramatically decrease enzymatic activity; Homo sapiens [Gagnon 2018]
- wild-type and mutants E303A, E303C, E303D, E303Q; Homo sapiens [Blackler 2017]

Cloning:
- A-type Abo gene A1, DNA and amino acid sequence determination and analysis, functional expression in CHO cells expressing the H precursor; Rattus norvegicus [Turcot 2003]
- A-type Abo gene A2, DNA and amino acid sequence determination and analysis, functional expression in CHO cells expressing the H precursor; Rattus norvegicus [Turcot 2003]
- A-type Abo gene A4, DNA and amino acid sequence determination and analysis; Rattus norvegicus [Turcot 2003]
- A-type gene Abo A3, DNA and amino acid sequence determination and analysis; Rattus norvegicus [Turcot 2003]
- expressed in chinese hamster ovary carcinoma cells, already stable transfected with an alpha1,2-fucosyltransferase; Rattus norvegicus [Cailleau-Thomas 2002]
- expressed in Escherichia coli; Homo sapiens [Patenaude 2002, Seto 2000, Mukherjee 2000, Seto 1999]
- expressed in Escherichia coli BL21, P234S-mutant of blood-group substance B-dependent galactosyltransferase; Homo sapiens [Marcus 2003]
- expressed in Escherichia coli TG-1; Homo sapiens [Seto 1997]
- expression in COS-1 cell; Homo sapiens [Yamamoto 2019]
- expression of truncated wild-type GTA 53-354 and of GTA/GTB mutant chimeric enzymes in Escherichia coli; Homo sapiens [Alfaro 2008]
- human GTA with the N-terminal transmembrane domain truncated at residue Met63 and codon-optimized for BL21 Escherichia coli is expressed and purified from cultures using a two-step protocol consisting of ion-exchange chromatography followed by UDP-hexanolamine affinity chromatography; Homo sapiens [Schuman 2011]
- transfected into HeLa cells derived from human adenocarcinoma of uterus; Mus musculus brevirostris, Mus musculus castaneus, Mus spicilegus, Mus musculus domesticus [Yamamoto 2001]

Purification:
- blood group A; Homo sapiens [Navaratnam 1990, Takeya 1990, Clausen 1990]
- partial; Homo sapiens [Clausen 1990]
- recombinant wild-type GTA 53-354 and of GTA/GTB mutant chimeric enzymes from Escherichia coli; Homo sapiens [Alfaro 2008]
- using a two-step protocol consisting of ion-exchange chromatography followed by UDP-hexanolamine affinity chromatography; Homo sapiens [Schuman 2011]
- via ELISA; Homo sapiens [Yazawa 1993]

Application:
- synthesis (the enzyme possesses flexible substrate specificity and can therefore be used to synthesize five different types of A antigens with high efficiency, engineering of bacterial cell surface polysaccharides by BgtA, overview); Helicobacter mustelae [Yi 2008]

Names used:
- the A/B transferases, ABO, belong to the GT6 enzyme family; Homo sapiens [Yamamoto 2009]
- the bacterial enzyme is a homolgue of human blood group A transferase, GTA; Helicobacter mustelae [Yi 2008]
- A transferase; Homo sapiens [Yamamoto 2009]
- ABO; Homo sapiens [Yamamoto 2009]
- ABO(H) blood group A glycosyltransferase; Homo sapiens [Nguyen 2003, Alfaro 2008]
- alpha-(1,3)-N-acetylgalactosaminyltransferase; Homo sapiens [Alfaro 2008]
- bacterial GTA (the enzyme is a GTA homologue); Helicobacter mustelae [Yi 2008]
- BgtA; Helicobacter mustelae [Yi 2008]
- blood group A glycosyltransferase; Homo sapiens [Johal 2012, Schuman 2011]
- blood group A glycosyltransferase 2; Rattus norvegicus [Turcot 2003]
- cis-AB-transferase; Mus musculus [Yamamoto 2017]
- glycosyltransferases A; Homo sapiens [Letts 2006]
- GTA; Homo sapiens [Marcus 2003, Patenaude 2002, Seto 1997, Nguyen 2003, Alfaro 2008, Johal 2012, Schuman 2011, Blackler 2017]
- histo-blood group ABO system transferase; Mus musculus [Yamamoto 2017]

References:
[Marcus 2003] Marcus, S.L.; Polakowski, R.; Seto, N.O.L.; Leinala, E.; Borisova, S.; Blancher, A.; Roubinet, F.; Evans, S.V.; Palcic, M.M. A single point mutation reverses the donor specificity of human blood group B-synthesizing galactosyltransferase (2003), J. Biol. Chem., 278, 12403-12405.
[Patenaude 2002] Patenaude, S.I.; Seto, N.O.L.; Borisova, S.N.; Szpacenko, A.; Marcus, S.L.; Palcic, M.M.; Evans, S.V. The structural basis for specificity in human ABO(H) blood group biosynthesis (2002), Nat. Struct. Biol., 9, 685-690.
[Yamamoto 2001] Yamamoto, M.; Lin, X.H.; Kominato, Y.; Hata, Y.; Noda, R.; Saitou, N.; Yamamoto, F. Murine equivalent of the human histo-blood group ABO gene is a cis-AB gene and encodes a glycosyltransferase with both A and B transferase activity (2001), J. Biol. Chem., 276, 13701-13708.
[Seto 2000] Seto, N.O.L.; Compston, C.A.; Szpacenko, A.; Palcic, M.M. Enzymatic synthesis of blood group A and B trisaccharide analogues (2000), Carbohydr. Res., 324, 161-169.
[Mukherjee 2000] Mukherjee, A.; Palcic, M.M.; Hindsgaul, O. Synthesis and enzymatic evaluation of modified acceptors of recombinant blood group A and B glycosyltransferases (2000), Carbohydr. Res., 326, 1-21.
[Seto 1999] Seto, N.O.; Compston, C.A.; Evans, S.V.; Bundle, D.R.; Narang, S.A.; Palcic, M.M. Donor substrate specificity of recombinant human blood group A, B and hybrid A/B glycosyltransferases expressed in Escherichia coli (1999), Eur. J. Biochem., 259, 770-775.
[Seto 1997] Seto, N.O.L.; Palcic, M.M.; Compston, C.A.; Li, H.; Bundle, D.R.; Narang, S.A. Sequential interchange of four amino acids from blood group B to blood group A glycosyltransferase boosts catalytic activity and progressively modifies substrate recognition in human recombinant enzymes (1997), J. Biol. Chem., 272, 14133-14138.
[Nakajima 1993] Nakajima, T.; Furukawa, K.; Takenaka, O. Blood group A and B glycosyltransferase in nonhuman primate plasma (1993), Exp. Clin. Immunogenet., 10, 21-30.
[Yazawa 1993] Yazawa, S.; Nakajima, T.; Kameyama, N.; Saga, K.I.; Tachikawa, T. An enzyme-linked immunosorbent assay for blood-group A and B enzymes (1993), Carbohydr. Res., 239, 329-335.
[Cailleau-Thomas 2002] Cailleau-Thomas, A.; Le Moullac-Vaidye, B.; Rocher, J.; Bouhours, D.; Szpirer, C.; Le Pendu, J. Cloning of a rat gene encoding the histo-blood group A enzyme. Tissue expression of the gene and of the A and B antigens (2002), Eur. J. Biochem., 269, 4040-4047.
[Hirota 2000] Hirota, M.; Egami, H.; Ogawa, M. Augmentation of UDP-GalNAc:Fuca1-2Gal-a1-3-N-acetylgalactosaminyl transferase activity in nitrosamine-induced hamster pancreatic cancers (2000), J. Exp. Clin. Cancer Res., 19, 235-239.
[Navaratnam 1990] Navaratnam, N.; Findlay, J.B.C.; Keen, J.N.; Watkins, W.M. Purification, properties and partial amino acid sequence of the blood-group-A-gene-associated alpha-3-N-acetylgalactosaminyltransferase from human gut mucosal tissue (1990), Biochem. J., 271, 93-98.
[Takeya 1990] Takeya, A.; Hosomi, O.; Ishiura, M. Complete purification and characterization of alpha-3-N-acetylgalactosaminyltransferase encoded by the human blood group A gene (1990), J. Biochem., 107, 360-368.
[Clausen 1990] Clausen, H.; White, T.; Takio, K.; Titani, K.; Stroud, M.; Holmes, E.; Karkov, J.; Thim, L.; Hakomori, S. Isolation to homogeneity and partial characterization of a histo-blood group A defined Fuc alpha 1-2Gal alpha 1-3-N-acetylgalactosaminyltransferase from human lung tissue (1990), J. Biol. Chem., 265, 1139-1145.
[Nagai 1987] Nagai, M.; Dave, V.; Kaplan, B.E.; Yoshida, A. Human blood group glycosyltransferases. I. Purification of N-acetylgalactosaminyltransferase (1987), J. Biol. Chem., 253, 377-379.
[Schwyzer 1977] Schwyzer, M.; Hill, R.L. Porcine A blood group-specific N-acetylgalactosaminyltransferase. I. Purification from porcine submaxillary glands (1977), J. Biol. Chem., 252, 2338-2345.
[Turcot 2003] Turcot, A.L.; Blancher, A.; Le Moullac-Vaidye, B.; Despiau, S.; Rocher, J.; Roubinet, F.; Szpirer, C.; Le Pendu, J. Cloning of a rat gene encoding the histo-blood group B enzyme: rats have more than one Abo gene (2003), Glycobiology, 13, 919-928.
[Nguyen 2003] Nguyen, H.P.; Seto, N.O.L.; Cai, Y.; Leinala, E.K.; Borisova, S.N.; Palcic, M.M.; Evans, S.V. The influence of an intramolecular hydrogen bond in differential recognition of inhibitory acceptor analogs by human ABO(H) blood group A and B glycosyltransferases (2003), J. Biol. Chem., 278, 49191-49195.
[Letts 2006] Letts, J.A.; Rose, N.L.; Fang, Y.R.; Barry, C.H.; Borisova, S.N.; Seto, N.O.; Palcic, M.M.; Evans, S.V. Differential recognition of the type I and II H antigen acceptors by the human ABO(H) blood group A and B glycosyltransferases (2006), J. Biol. Chem., 281, 3625-3632.
[Alfaro 2008] Alfaro, J.A.; Zheng, R.B.; Persson, M.; Letts, J.A.; Polakowski, R.; Bai, Y.; Borisova, S.N.; Seto, N.O.; Lowary, T.L.; Palcic, M.M.; Evans, S.V. ABO(H) blood group A and B glycosyltransferases recognize substrate via specific conformational changes (2008), J. Biol. Chem., 283, 10097-10108.
[Yi 2008] Yi, W.; Shen, J.; Zhou, G.; Li, J.; Wang, P.G. Bacterial homologue of human blood group A transferase (2008), J. Am. Chem. Soc., 130, 14420-14421.
[Yamamoto 2009] Yamamoto, F.; Yamamoto, M.; Blancher, A. Generation of histo-blood group B transferase by replacing the N-acetyl-D-galactosamine recognition domain of human A transferase with the galactose-recognition domain of evolutionarily related murine alpha1,3-galactosyltransferase (2009), Transfusion, 50, 622-630.
[Johal 2012] Johal, A.; Schuman, B.; Alfaro, J.; Borisova, S.; Seto, N.; Evans, S. Sequence-dependent effects of cryoprotectants on the active sites of the human ABO(H) blood group A and B glycosyltransferases (2012), Acta Crystallogr. Sect. D, 68, 268-276.
[Schuman 2011] Schuman, B.; Fisher, S.; Kovalevsky, A.; Borisova, S.; Palcic, M.; Coates, L.; Langan, P.; Evans, S. Preliminary joint neutron time-of-flight and X-ray crystallographic study of human ABO(H) blood group A glycosyltransferase (2011), Acta Crystallogr. Sect. F, 67, 258-262.
[Grimm 2017] Grimm, L.; Weissbach, S.; Fluegge, F.; Begemann, N.; Palcic, M.; Peters, T. Protein NMR studies of substrate binding to human blood group A and B glycosyltransferases (2017), ChemBioChem, 18, 1260-1269 .
[Blackler 2017] Blackler, R.J.; Gagnon, S.M.; Polakowski, R.; Rose, N.L.; Zheng, R.B.; Letts, J.A.; Johal, A.R.; Schuman, B.; Borisova, S.N.; Palcic, M.M.; Evans, S.V. Glycosyltransfer in mutants of putative catalytic residue Glu303 of the human ABO(H) A and B blood group glycosyltransferases GTA and GTB proceeds through a labile active site (2017), Glycobiology, 27, 370-380 .
[Gagnon 2017] Gagnon, S.M.L.; Legg, M.S.G.; Sindhuwinata, N.; Letts, J.A.; Johal, A.R.; Schuman, B.; Borisova, S.N.; Palcic, M.M.; Peters, T.; Evans, S.V. High-resolution crystal structures and STD NMR mapping of human ABO(H) blood group glycosyltransferases in complex with trisaccharide reaction products suggest a molecular basis for product release (2017), Glycobiology, 27, 966-977 .
[Gagnon 2018] Gagnon, S.; Legg, M.; Polakowski, R.; Letts, J.; Persson, M.; Lin, S.; Zheng, R.; Rempel, B.; Schuman, B.; Haji-Ghassemi, O.; Borisova, S.; Palcic, M.; Evans, S. Conserved residues Arg188 and Asp302 are critical for active site organization and catalysis in human ABO(H) blood group A and B glycosyltransferases (2018), Glycobiology, 28, 624-636 .
[Fluegge 2018] Fluegge, F.; Peters, T. Complete assignment of Ala, Ile, Leu, Met and Val methyl groups of human blood group A and B glycosyltransferases using lanthanide-induced pseudocontact shifts and methyl-methyl NOESY (2018), J. Biomol. NMR, 70, 245-259 .
[Yamamoto 2017] Yamamoto, M.; Cid, E.; Yamamoto, F. Crosstalk between ABO and Forssman (FORS) blood group systems FORS1 antigen synthesis by ABO gene-encoded glycosyltransferases (2017), Sci. Rep., 7, 41632 .
[Cid  2019] Cid , E.; Yamamoto, M.; Yamamoto, F. Amino acid substitutions at sugar-recognizing codons confer ABO blood group system-related alpha1,3 Gal(NAc) transferases with differential enzymatic activity (2019), Sci. Rep., 9, 846 .
[Yamamoto 2019] Yamamoto, M.; Tarasco, M.C.; Cid, E.; Kobayashi, H.; Yamamoto, F. ABO blood group A transferase and its codon 69 substitution enzymes synthesize FORS1 antigen of FORS blood group system (2019), Sci. Rep., 9, 9717 .